(S)-3-hydroxyhexanoyl-CoA (Homo sapiens): relations recorded in Recon X
Pathway Commons derived these pairs by rule from the database's reactions. Any PMIDs belong to those reactions, and may not test the pair.

(S)-3-hydroxyhexanoyl-CoA is produced from trans-hex-2-enoyl-CoA [PMID 8012501, 8188243].
(S)-3-hydroxyhexanoyl-CoA is used to produce 3-oxohexanoyl-CoA [PMID 1550553, 1651711, 7150615, 8188243, 8687463, 9553139 and 2 more].